Possible Homo sapiens genes, matched automatically to the figure's text: BTK, FGA, FGB, FGG

Caption: Overview of the processes accounted for by the coagulation model. The blood coagulation model represents the biochemical reactions that result in factor activation. The extrinsic and intrinsic pathways of the model lead to thrombin and fibrin formation downstream of Factor Xa, known as the common pathway. Drug action is represented by the competitive inhibition of Factor Xa by rivaroxaban and by down-regulation of the vitamin K-dependent synthesis (arched arrow) of the factors VII, IX, and X, and prothrombin (Factor II) by warfarin. These structural elements of the coagulation cascade, as well as proteins C and S (not depicted), formed the basis of the model by Burghaus et al. ().
Paper: Computational investigation of potential dosing schedules for a switch of medication from warfarin to rivaroxaban—an oral, direct Factor Xa inhibitor. Rolf Burghaus, et al. Front Physiol. 2014;5:417. PMC4224077, Figure 1
Pathway figure: Overview of the processes accounted for by the coagulation model
